Target: SLFN11
Organism: Homo sapiens
Identifier: Q7Z7L1
Protein name: Schlafen family member 11

Regulation collected from pathway and interaction resources:
Small molecules without a cited paper, each acts on SLFN11: 135565082, 24958200, 5394 [CancerDrugsDB]

Intercellular roles and location: intracellular